SynGO synapse annotation of Wasf2
GO-CAM causal activity model. Organism: Mus musculus.
Rationale: WASF2 was detected in MS in mouse whole brain synaptosomal preparations.. Experimental description: M. musculus; 6-8-week-old 129 Strain

Annotated activities:
1. activity of Wasf2 [PMID 28252024]
   occurs in: synapse (part of brain) [PMID 28252024]

Gene products: Wasf2